FDXR
Organism: Homo sapiens
Identifier: P22570
Protein name: NADPH:adrenodoxin oxidoreductase, mitochondrial

Regulation collected from pathway and interaction resources:
1. TP53 (Cellular tumor antigen p53) activates FDXR [SPIKE, Wang; PMID 12370809]
2. Signalling regulators without a cited paper, each inhibits FDXR: HDAC2 [Wang]
3. Signalling regulators without a cited paper, each activates FDXR: POLR2B, TP63 [Wang]
4. TP53 (Cellular tumor antigen p53) induces transcription of FDXR [ARACNe-GTEx, DoRothEA-reviews, ExTRI, RegNetwork, TFactS, TRED, TRRUST, DoRothEA confidence A; PMID 12370809]
5. TP63 (Tumor protein 63) induces transcription of FDXR [ExTRI, TRRUST, DoRothEA confidence D; PMID 12370809]
6. TP73 (Tumor protein p73) induces transcription of FDXR [ARACNe-GTEx, ExTRI, TRRUST, DoRothEA confidence D; PMID 12370809]
7. Binding partners, no direction known: FHIT [HPRD, Lit-BM-17; PMID 19004824, 18319262]

Intercellular roles and location: intracellular